Curated chemical-gene interactions, Comparative Toxicogenomics Database
Organism: Sus scrofa

Interactions in context:
- [the compound co-treated with Zinc] inhibits the reaction [N,N,N',N'-tetrakis(2-pyridylmethyl)ethylenediamine results in increased activity of TNF protein] (PMID 15226458)

Compound: ciprofibrate (MeSH C019304)
